MNXR133621: carbonyl reductase (NADPH)

Reaction: NADH (MNXM10) + 4-pyridinecarboxaldehyde (MNXM163569) + H(+) (MNXM1) = 4-Pyridinemethanol (MNXM164319) + NAD(+) (MNXM8)
Mass and charge balanced.
Compounds:
- NADH (MNXM10; chebi:57945), C21H27N7O14P2, charge -2, SMILES NC(=O)C1=CN([C@@H]2O[C@H](COP(=O)([O-])OP(=O)([O-])OC[C@H]3O[C@@H](N4C=NC5=C4N=CN=C5N)[C@H](O)[C@@H]3O)[C@@H](O)[C@H]2O)C=CC1
- 4-pyridinecarboxaldehyde (MNXM163569; metacycM:CPD-22283), C6H5NO, charge 0, SMILES O=CC1=CC=NC=C1
- H(+) (MNXM1; mnx:PROTON), H, charge 1, SMILES [H+]
- 4-Pyridinemethanol (MNXM164319; sabiorkM:20083), C6H7NO, charge 0, SMILES OCC1=CC=NC=C1
- NAD(+) (MNXM8; chebi:57540), C21H26N7O14P2, charge -1, SMILES NC(=O)C1=CC=C[N+]([C@@H]2O[C@H](COP(=O)([O-])OP(=O)([O-])OC[C@H]3O[C@@H](N4C=NC5=C4N=CN=C5N)[C@H](O)[C@@H]3O)[C@@H](O)[C@H]2O)=C1
EC numbers: 1.1.1.184 (carbonyl reductase (NADPH)); 1.1.1.2 (alcohol dehydrogenase (NADP(+)))

The same reaction in each source database:
- SABIO-RK 8010: NADH + H+ + Pyridine-4-aldehyde = NAD+ + 4-Pyridinemethanol
